A glycan

## Properties
Composition: (Glc)2 (GlcA)1 (LRha)2 (*)2

The glycan described above: (Glc)2 (GlcA)1 (LRha)2 (*)2
KEGG glycan G12720

## Cross-references
GlyTouCan: G12541UR
JCGGDB: JCGG-STR026303

## References
Jansson PE et al. Structural studies of a polysaccharide (S-88) elaborated by Pseudomonas ATCC 31554. Carbohydr Res 156:165-72 (1986) PMID:3815405
Rinaudo M. Role of substituents on the properties of some polysaccharides. Biomacromolecules 5:1155-65 (2004) PMID:15244425
